Nuclear pore complex
Organism: Homo sapiens
Source: UniProt keyword, keyword

Members (46):
- AAAS, AHCTF1, BICD2, CETN2, CETN3, GLE1, MCM3AP, MVP, MX2, NDC1, NPIPA1, NUP107, NUP133, NUP153, NUP155, NUP160, NUP188, NUP205, NUP210, NUP214, NUP35, NUP37, NUP42, NUP43, NUP50, NUP54, NUP58, NUP62, NUP85, NUP88, NUP93, NUP98, NUTF2, NXF1, PARP11, PCID2, POM121, POM121B, POM121C, RANBP17, RANBP2, SEC13, SEH1L, SENP2, TNKS, TPR